One subsystem of iECIAI1_1343, a genome-scale metabolic model of Escherichia coli IAI1: 292 reactions and 9 genes (part 2 of 2).
The model file names no subsystems; reactions are grouped by the subsystem or pathway that their identifiers have in BiGG, VMH, KEGG or MetaCyc, so a group may be only a fragment of its pathway.

- H2O [extracellular space] ⇌ H2O [periplasm]. H2O transport via diffusion (extracellular to periplasm), encoded by ompA [ECIAI1_0998] or ompL [ECIAI1_4075] or ompC [ECIAI1_2299] or phoE [ECIAI1_0280] or ompG [ECIAI1_1344] or ompN [ECIAI1_1376] or ompF [ECIAI1_0970] (can also be spontaneous).
- Hydrogen sulfide [extracellular space] ⇌ Hydrogen sulfide [periplasm]. H2s transport via diffusion (extracellular to periplasm), encoded by phoE [ECIAI1_0280] or ompF [ECIAI1_0970] or ompN [ECIAI1_1376] or ompC [ECIAI1_2299].
- Hydrogen [extracellular space] ⇌ Hydrogen [periplasm]. Hydrogen transport via diffusion (extracellular to periplasm), encoded by phoE [ECIAI1_0280] or ompF [ECIAI1_0970] or ompN [ECIAI1_1376] or ompC [ECIAI1_2299].
- Mercury charged 2 Hg [extracellular space] ⇌ Mercury charged 2 Hg [periplasm]. Mercury (Hg+2) transport via diffusion (extracellular to periplasm), encoded by phoE [ECIAI1_0280] or ompF [ECIAI1_0970] or ompN [ECIAI1_1376] or ompC [ECIAI1_2299].
- L-Histidine [extracellular space] ⇌ L-Histidine [periplasm]. L-histidine transport via diffusion (extracellular to periplasm), encoded by phoE [ECIAI1_0280] or ompF [ECIAI1_0970] or ompN [ECIAI1_1376] or ompC [ECIAI1_2299].
- L-Homoserine [extracellular space] ⇌ L-Homoserine [periplasm]. L-homoserine transport via diffusion (extracellular to periplasm), encoded by phoE [ECIAI1_0280] or ompF [ECIAI1_0970] or ompN [ECIAI1_1376] or ompC [ECIAI1_2299].
- 3-(3-hydroxy-phenyl)propionate [extracellular space] ⇌ 3-(3-hydroxy-phenyl)propionate [periplasm]. 3-(3-hydroxyphenyl)propionate transport via diffusion (extracellular to periplasm), encoded by ompF [ECIAI1_0970] or ompN [ECIAI1_1376] or ompC [ECIAI1_2299] or phoE [ECIAI1_0280].
- Isethionic acid [extracellular space] ⇌ Isethionic acid [periplasm]. Isethionate transport via diffusion (extracellular to periplasm), encoded by phoE [ECIAI1_0280] or ompF [ECIAI1_0970] or ompN [ECIAI1_1376] or ompC [ECIAI1_2299].
- Hexanoate (n-C6:0) [extracellular space] ⇌ Hexanoate (n-C6:0) [periplasm]. Hexanoate transport via diffusion (extracellular to periplasm), encoded by ompC [ECIAI1_2299] or phoE [ECIAI1_0280] or ompF [ECIAI1_0970] or ompN [ECIAI1_1376].
- Hypoxanthine [extracellular space] ⇌ Hypoxanthine [periplasm]. Hypoxanthine transport via diffusion (extracellular to periplasm), encoded by phoE [ECIAI1_0280] or ompF [ECIAI1_0970] or ompN [ECIAI1_1376] or ompC [ECIAI1_2299].
- H+ [extracellular space] ⇌ H+ [periplasm]. Proton transport via diffusion (extracellular to periplasm), encoded by ompF [ECIAI1_0970] or ompN [ECIAI1_1376] or ompC [ECIAI1_2299] or phoE [ECIAI1_0280].
- Potassium [extracellular space] ⇌ Potassium [periplasm]. Potassium transport via diffusion (extracellular to periplasm), encoded by phoE [ECIAI1_0280] or ompF [ECIAI1_0970] or ompN [ECIAI1_1376] or ompC [ECIAI1_2299].
- L-Lactate [extracellular space] ⇌ L-Lactate [periplasm]. L-lactate transport via diffusion (extracellular to periplasm), encoded by ompF [ECIAI1_0970] or ompN [ECIAI1_1376] or ompC [ECIAI1_2299] or phoE [ECIAI1_0280].
- L-alanine-D-glutamate [extracellular space] ⇌ L-alanine-D-glutamate [periplasm]. L-alanyl-D-glutamate transport via diffusion (extracellular to periplasm), encoded by ompC [ECIAI1_2299] or ompN [ECIAI1_1376] or phoE [ECIAI1_0280] or ompF [ECIAI1_0970].
- L-alanine-L-glutamate [extracellular space] ⇌ L-alanine-L-glutamate [periplasm]. L-alanyl-L-glutamate transport via diffusion (extracellular to periplasm), encoded by ompC [ECIAI1_2299] or ompN [ECIAI1_1376] or phoE [ECIAI1_0280] or ompF [ECIAI1_0970].
- L-Idonate [extracellular space] ⇌ L-Idonate [periplasm]. L-idonate transport via diffusion (extracellular to periplasm), encoded by phoE [ECIAI1_0280] or ompF [ECIAI1_0970] or ompN [ECIAI1_1376] or ompC [ECIAI1_2299].
- L-Isoleucine [extracellular space] ⇌ L-Isoleucine [periplasm]. L-isoleucine transport via diffusion (extracellular to periplasm), encoded by phoE [ECIAI1_0280] or ompF [ECIAI1_0970] or ompN [ECIAI1_1376] or ompC [ECIAI1_2299].
- IMP C10H11N4O8P [extracellular space] ⇌ IMP C10H11N4O8P [periplasm]. IMP transport via diffusion (extracellular to periplasm), encoded by phoE [ECIAI1_0280] or ompF [ECIAI1_0970] or ompN [ECIAI1_1376] or ompC [ECIAI1_2299].
- Lactose C12H22O11 [extracellular space] ⇌ Lactose C12H22O11 [periplasm]. Lactose transport via diffusion (extracellular to periplasm), encoded by phoE [ECIAI1_0280] or ompF [ECIAI1_0970] or ompN [ECIAI1_1376] or ompC [ECIAI1_2299].
- Indole [extracellular space] ⇌ Indole [periplasm]. Indole transport via diffusion (extracellular to periplasm), encoded by phoE [ECIAI1_0280] or ompF [ECIAI1_0970] or ompN [ECIAI1_1376] or ompC [ECIAI1_2299].
- Myo-Inositol [extracellular space] ⇌ Myo-Inositol [periplasm]. Inositol transport via diffusion (extracellular to periplasm), encoded by phoE [ECIAI1_0280] or ompF [ECIAI1_0970] or ompN [ECIAI1_1376] or ompC [ECIAI1_2299].
- L-Leucine [extracellular space] ⇌ L-Leucine [periplasm]. L-leucine transport via diffusion (extracellular to periplasm), encoded by phoE [ECIAI1_0280] or ompF [ECIAI1_0970] or ompN [ECIAI1_1376] or ompC [ECIAI1_2299].
- Formaldehyde [extracellular space] ⇌ Formaldehyde [periplasm]. Formaldehyde transport via diffusion (extracellular to periplasm), encoded by phoE [ECIAI1_0280] or ompF [ECIAI1_0970] or ompN [ECIAI1_1376] or ompC [ECIAI1_2299].
- Lipoate [extracellular space] ⇌ Lipoate [periplasm]. Lipoate transport via diffusion (extracellular to periplasm), encoded by ompN [ECIAI1_1376] or ompC [ECIAI1_2299] or ompF [ECIAI1_0970] or phoE [ECIAI1_0280].
- D-Mannose 6-phosphate [extracellular space] ⇌ D-Mannose 6-phosphate [periplasm]. Mannose 6-phosphate transport via diffusion (extracellular to periplasm), encoded by phoE [ECIAI1_0280] or ompF [ECIAI1_0970] or ompN [ECIAI1_1376] or ompC [ECIAI1_2299].
- 2(alpha-D-Mannosyl)-D-glycerate [extracellular space] ⇌ 2(alpha-D-Mannosyl)-D-glycerate [periplasm]. 2-O-alpha-mannosyl-D-glycerate transport via diffusion (extracellular to periplasm), encoded by phoE [ECIAI1_0280] or ompF [ECIAI1_0970] or ompN [ECIAI1_1376] or ompC [ECIAI1_2299].
- D-Mannose [extracellular space] ⇌ D-Mannose [periplasm]. D-mannose transport via diffusion (extracellular to periplasm), encoded by phoE [ECIAI1_0280] or ompF [ECIAI1_0970] or ompN [ECIAI1_1376] or ompC [ECIAI1_2299].
- L-Lysine [extracellular space] ⇌ L-Lysine [periplasm]. L-lysine transport via diffusion (extracellular to periplasm), encoded by phoE [ECIAI1_0280] or ompF [ECIAI1_0970] or ompN [ECIAI1_1376] or ompC [ECIAI1_2299].
- L-Lyxose [extracellular space] ⇌ L-Lyxose [periplasm]. L-Lyxose transport via diffusion (extracellular to periplasm), encoded by phoE [ECIAI1_0280] or ompF [ECIAI1_0970] or ompN [ECIAI1_1376] or ompC [ECIAI1_2299].
- D-Malate [extracellular space] ⇌ D-Malate [periplasm]. D-Malate transport via diffusion (extracellular to periplasm), encoded by ompC [ECIAI1_2299] or ompN [ECIAI1_1376] or phoE [ECIAI1_0280] or ompF [ECIAI1_0970].
- Melibiose C12H22O11 [extracellular space] ⇌ Melibiose C12H22O11 [periplasm]. Melibiose transport via diffusion (extracellular to periplasm), encoded by phoE [ECIAI1_0280] or ompF [ECIAI1_0970] or ompN [ECIAI1_1376] or ompC [ECIAI1_2299].
- Methanol [extracellular space] ⇌ Methanol [periplasm]. Methanol transport via diffusion (extracellular to periplasm), encoded by ompN [ECIAI1_1376] or ompF [ECIAI1_0970] or ompC [ECIAI1_2299] or phoE [ECIAI1_0280].
- D-Methionine [extracellular space] ⇌ D-Methionine [periplasm]. D-methionine transport via diffusion (extracellular to periplasm), encoded by phoE [ECIAI1_0280] or ompF [ECIAI1_0970] or ompN [ECIAI1_1376] or ompC [ECIAI1_2299].
- L-Methionine Sulfoxide [extracellular space] ⇌ L-Methionine Sulfoxide [periplasm]. L-methionine S-oxide diffusion (extracellular), encoded by phoE [ECIAI1_0280] or ompF [ECIAI1_0970] or ompN [ECIAI1_1376] or ompC [ECIAI1_2299].
- L-methionine-R-sulfoxide [extracellular space] ⇌ L-methionine-R-sulfoxide [periplasm]. L-methionine R-oxide diffusion (extracellular), encoded by phoE [ECIAI1_0280] or ompF [ECIAI1_0970] or ompN [ECIAI1_1376] or ompC [ECIAI1_2299].
- L-Malate [extracellular space] ⇌ L-Malate [periplasm]. Malate transport via diffusion (extracellular to periplasm), encoded by phoE [ECIAI1_0280] or ompF [ECIAI1_0970] or ompN [ECIAI1_1376] or ompC [ECIAI1_2299].
- L-Methionine [extracellular space] ⇌ L-Methionine [periplasm]. L-methionine transport via diffusion (extracellular to periplasm), encoded by phoE [ECIAI1_0280] or ompF [ECIAI1_0970] or ompN [ECIAI1_1376] or ompC [ECIAI1_2299].
- Magnesium [extracellular space] ⇌ Magnesium [periplasm]. Magnesium (Mg+2) transport via diffusion (extracellular to periplasm), encoded by phoE [ECIAI1_0280] or ompF [ECIAI1_0970] or ompN [ECIAI1_1376] or ompC [ECIAI1_2299].
- Minocycline [extracellular space] ⇌ Minocycline [periplasm]. Minocycline transport via diffusion (extracellular to periplasm), encoded by ompN [ECIAI1_1376] or ompC [ECIAI1_2299] or ompF [ECIAI1_0970] or phoE [ECIAI1_0280].
- S-Methyl-L-methionine [extracellular space] ⇌ S-Methyl-L-methionine [periplasm]. S-methyl-L-methionine transport via diffusion (extracellular to periplasm), encoded by phoE [ECIAI1_0280] or ompF [ECIAI1_0970] or ompN [ECIAI1_1376] or ompC [ECIAI1_2299].
- D-Mannitol [extracellular space] ⇌ D-Mannitol [periplasm]. Mannitol transport via diffusion (extracellular to periplasm), encoded by phoE [ECIAI1_0280] or ompF [ECIAI1_0970] or ompN [ECIAI1_1376] or ompC [ECIAI1_2299].
- Manganese [extracellular space] ⇌ Manganese [periplasm]. Manganese (Mn+2) transport via diffusion (extracellular to periplasm), encoded by phoE [ECIAI1_0280] or ompF [ECIAI1_0970] or ompN [ECIAI1_1376] or ompC [ECIAI1_2299].
- Molybdate [extracellular space] ⇌ Molybdate [periplasm]. Molybdate transport via diffusion (extracellular to periplasm), encoded by phoE [ECIAI1_0280] or ompF [ECIAI1_0970] or ompN [ECIAI1_1376] or ompC [ECIAI1_2299].
- Sodium [extracellular space] ⇌ Sodium [periplasm]. Sodium transport via diffusion (extracellular to periplasm), encoded by phoE [ECIAI1_0280] or ompF [ECIAI1_0970] or ompN [ECIAI1_1376] or ompC [ECIAI1_2299].
- Ammonium [extracellular space] ⇌ Ammonium [periplasm]. Ammonia transport via diffusion (extracellular to periplasm), encoded by phoE [ECIAI1_0280] or ompF [ECIAI1_0970] or ompN [ECIAI1_1376] or ompC [ECIAI1_2299].
- Fe2+ [extracellular space] ⇌ Fe2+ [periplasm]. Iron (II) transport via diffusion (extracellular to periplasm), encoded by phoE [ECIAI1_0280] or ompF [ECIAI1_0970] or ompN [ECIAI1_1376] or ompC [ECIAI1_2299].
- Nickel [extracellular space] ⇌ Nickel [periplasm]. Nickel transport via diffusion (extracellular to periplasm), encoded by phoE [ECIAI1_0280] or ompF [ECIAI1_0970] or ompN [ECIAI1_1376] or ompC [ECIAI1_2299].
- Methanesulfonate [extracellular space] ⇌ Methanesulfonate [periplasm]. Methanesulfonate transport via diffusion (extracellular to periplasm), encoded by phoE [ECIAI1_0280] or ompF [ECIAI1_0970] or ompN [ECIAI1_1376] or ompC [ECIAI1_2299].
- Nitrous oxide [extracellular space] ⇌ Nitrous oxide [periplasm]. Nitrious oxide transport via diffusion (extracellular to periplasm), encoded by phoE [ECIAI1_0280] or ompF [ECIAI1_0970] or ompN [ECIAI1_1376] or ompC [ECIAI1_2299].
- Nicotinate [extracellular space] ⇌ Nicotinate [periplasm]. Nicotinic acid transport via diffusion (extracellular to periplasm), encoded by phoE [ECIAI1_0280] or ompF [ECIAI1_0970] or ompN [ECIAI1_1376] or ompC [ECIAI1_2299].
- NMN C11H14N2O8P [extracellular space] ⇌ NMN C11H14N2O8P [periplasm]. NMN transport via diffusion (extracellular to periplasm), encoded by phoE [ECIAI1_0280] or ompF [ECIAI1_0970] or ompN [ECIAI1_1376] or ompC [ECIAI1_2299].
- Nitrite [extracellular space] ⇌ Nitrite [periplasm]. Nitrite transport via diffusion (extracellular to periplasm), encoded by phoE [ECIAI1_0280] or ompF [ECIAI1_0970] or ompN [ECIAI1_1376] or ompC [ECIAI1_2299].
- Nitrate [extracellular space] ⇌ Nitrate [periplasm]. Nitrate transport via diffusion (extracellular to periplasm), encoded by ompN [ECIAI1_1376] or phoE [ECIAI1_0280] or ompF [ECIAI1_0970] or ompC [ECIAI1_2299].
- Nitric oxide [extracellular space] ⇌ Nitric oxide [periplasm]. Nitric oxide transport via diffusion (extracellular to periplasm), encoded by phoE [ECIAI1_0280] or ompF [ECIAI1_0970] or ompN [ECIAI1_1376] or ompC [ECIAI1_2299].
- Superoxide anion [extracellular space] ⇌ Superoxide anion [periplasm]. Superoxide anion transport via diffusion (extracellular to periplasm), encoded by ompN [ECIAI1_1376] or ompC [ECIAI1_2299] or phoE [ECIAI1_0280] or ompF [ECIAI1_0970].
- O2 [extracellular space] ⇌ O2 [periplasm]. Oxygen transport via diffusion (extracellular to periplasm), encoded by phoE [ECIAI1_0280] or ompF [ECIAI1_0970] or ompN [ECIAI1_1376] or ompC [ECIAI1_2299].
- Octanoate (n-C8:0) [extracellular space] ⇌ Octanoate (n-C8:0) [periplasm]. Octanoate transport via diffusion (extracellular to periplasm), encoded by phoE [ECIAI1_0280] or ompF [ECIAI1_0970] or ompN [ECIAI1_1376] or ompC [ECIAI1_2299].
- Ornithine [extracellular space] ⇌ Ornithine [periplasm]. Ornithine transport via diffusion (extracellular to periplasm), encoded by phoE [ECIAI1_0280] or ompF [ECIAI1_0970] or ompN [ECIAI1_1376] or ompC [ECIAI1_2299].
- Orotate C5H3N2O4 [extracellular space] ⇌ Orotate C5H3N2O4 [periplasm]. Orotate transport via diffusion (extracellular to periplasm), encoded by ompC [ECIAI1_2299] or ompN [ECIAI1_1376] or ompF [ECIAI1_0970] or phoE [ECIAI1_0280].
- Phenylacetaldehyde [extracellular space] ⇌ Phenylacetaldehyde [periplasm]. Phenethylacetaldehyde transport via diffusion (extracellular to periplasm), encoded by phoE [ECIAI1_0280] or ompF [ECIAI1_0970] or ompN [ECIAI1_1376] or ompC [ECIAI1_2299].
- (R)-Pantothenate [extracellular space] ⇌ (R)-Pantothenate [periplasm]. Pantothenate transport via diffusion (extracellular to periplasm), encoded by phoE [ECIAI1_0280] or ompF [ECIAI1_0970] or ompN [ECIAI1_1376] or ompC [ECIAI1_2299].
- Propanal [extracellular space] ⇌ Propanal [periplasm]. Propanal transport via diffusion (extracellular to periplasm), encoded by phoE [ECIAI1_0280] or ompF [ECIAI1_0970] or ompN [ECIAI1_1376] or ompC [ECIAI1_2299].
- Propionate (n-C3:0) [extracellular space] ⇌ Propionate (n-C3:0) [periplasm]. Propionate transport via diffusion, encoded by ompN [ECIAI1_1376] or ompF [ECIAI1_0970] or ompC [ECIAI1_2299] or phoE [ECIAI1_0280].
- O-Phospho-L-serine [extracellular space] ⇌ O-Phospho-L-serine [periplasm]. Phospho-L-serine transport via diffusion (extracellular to periplasm), encoded by phoE [ECIAI1_0280] or ompF [ECIAI1_0970] or ompN [ECIAI1_1376] or ompC [ECIAI1_2299].
- Phenylpropanoate [extracellular space] ⇌ Phenylpropanoate [periplasm]. 3-phenylpropionate transport via diffusion (extracellular to periplasm), encoded by phoE [ECIAI1_0280] or ompF [ECIAI1_0970] or ompN [ECIAI1_1376] or ompC [ECIAI1_2299].
- Phosphonate [extracellular space] ⇌ Phosphonate [periplasm]. Phosphonate transport via diffusion (extracellular to periplasm), encoded by phoE [ECIAI1_0280] or ompF [ECIAI1_0970] or ompN [ECIAI1_1376] or ompC [ECIAI1_2299].
- L-Prolinylglycine [extracellular space] ⇌ L-Prolinylglycine [periplasm]. L-Prolinylglycine transport via diffusion (extracellular to periplasm), encoded by phoE [ECIAI1_0280] or ompF [ECIAI1_0970] or ompN [ECIAI1_1376] or ompC [ECIAI1_2299].
- Phenethylamine [extracellular space] ⇌ Phenethylamine [periplasm]. Phenethylamine transport via diffusion (extracellular to periplasm), encoded by phoE [ECIAI1_0280] or ompF [ECIAI1_0970] or ompN [ECIAI1_1376] or ompC [ECIAI1_2299].
- L-Proline [extracellular space] ⇌ L-Proline [periplasm]. L-proline transport via diffusion (extracellular to periplasm), encoded by ompN [ECIAI1_1376] or ompC [ECIAI1_2299] or phoE [ECIAI1_0280] or ompF [ECIAI1_0970].
- Putrescine [extracellular space] ⇌ Putrescine [periplasm]. Putrescine transport via diffusion (extracellular to periplasm), encoded by phoE [ECIAI1_0280] or ompF [ECIAI1_0970] or ompN [ECIAI1_1376] or ompC [ECIAI1_2299].
- Pyridoxamine [extracellular space] ⇌ Pyridoxamine [periplasm]. Pyridoxamine transport via diffusion (extracellular), encoded by ompC [ECIAI1_2299] or ompF [ECIAI1_0970] or ompN [ECIAI1_1376] or phoE [ECIAI1_0280].
- Psicoselysine [extracellular space] ⇌ Psicoselysine [periplasm]. Psicoselysine transporter via diffusion (extracellular), encoded by ompC [ECIAI1_2299] or ompN [ECIAI1_1376] or phoE [ECIAI1_0280] or ompF [ECIAI1_0970].
- Pyridoxine [extracellular space] ⇌ Pyridoxine [periplasm]. Pyridoxine transport via diffusion (extracellular), encoded by ompC [ECIAI1_2299] or ompF [ECIAI1_0970] or ompN [ECIAI1_1376] or phoE [ECIAI1_0280].
- Pyridoxal [extracellular space] ⇌ Pyridoxal [periplasm]. Pyridoxal transport via diffusion (extracellular), encoded by ompC [ECIAI1_2299] or ompF [ECIAI1_0970] or ompN [ECIAI1_1376] or phoE [ECIAI1_0280].
- Pyruvate [extracellular space] ⇌ Pyruvate [periplasm]. Pyruvate transport via diffusion (extracellular to periplasm), encoded by phoE [ECIAI1_0280] or ompF [ECIAI1_0970] or ompN [ECIAI1_1376] or ompC [ECIAI1_2299].
- Quinate [extracellular space] ⇌ Quinate [periplasm]. Quinate transport via diffusion (extracellular to periplasm), encoded by ompC [ECIAI1_2299] or ompN [ECIAI1_1376] or phoE [ECIAI1_0280] or ompF [ECIAI1_0970].
- Alpha-D-Ribose 5-phosphate [extracellular space] ⇌ Alpha-D-Ribose 5-phosphate [periplasm]. Ribose 5-phosphate transport via diffusion (extracellular to periplasm), encoded by phoE [ECIAI1_0280] or ompF [ECIAI1_0970] or ompN [ECIAI1_1376] or ompC [ECIAI1_2299].
- D-Sorbitol [extracellular space] ⇌ D-Sorbitol [periplasm]. D-sorbitol transport via diffusion (extracellular to periplasm), encoded by phoE [ECIAI1_0280] or ompF [ECIAI1_0970] or ompN [ECIAI1_1376] or ompC [ECIAI1_2299].
- D-Ribose [extracellular space] ⇌ D-Ribose [periplasm]. Ribose transport via diffusion (extracellular to periplasm), encoded by phoE [ECIAI1_0280] or ompF [ECIAI1_0970] or ompN [ECIAI1_1376] or ompC [ECIAI1_2299].
- Selenate [extracellular space] ⇌ Selenate [periplasm]. Selenate transport via diffusion (extracellular to periplasm), encoded by ompN [ECIAI1_1376] or ompF [ECIAI1_0970] or ompC [ECIAI1_2299] or phoE [ECIAI1_0280].
- L-Rhamnose [extracellular space] ⇌ L-Rhamnose [periplasm]. L-rhamnose transport via diffusion (extracellular to periplasm), encoded by ompC [ECIAI1_2299] or phoE [ECIAI1_0280] or ompF [ECIAI1_0970] or ompN [ECIAI1_1376].
- L-Serine [extracellular space] ⇌ L-Serine [periplasm]. L-serine transport via diffusion (extracellular to periplasm), encoded by phoE [ECIAI1_0280] or ompF [ECIAI1_0970] or ompN [ECIAI1_1376] or ompC [ECIAI1_2299].
- Sulfur dioxide [extracellular space] ⇌ Sulfur dioxide [periplasm]. SO2 transport via diffusion (extracellular to periplasm), encoded by phoE [ECIAI1_0280] or ompF [ECIAI1_0970] or ompN [ECIAI1_1376] or ompC [ECIAI1_2299].
- Sulfite [extracellular space] ⇌ Sulfite [periplasm]. Sulfite transport via diffusion (extracellular to periplasm), encoded by phoE [ECIAI1_0280] or ompF [ECIAI1_0970] or ompN [ECIAI1_1376] or ompC [ECIAI1_2299].
- Sulfate [extracellular space] ⇌ Sulfate [periplasm]. Sulfate transport via diffusion (extracellular to periplasm), encoded by phoE [ECIAI1_0280] or ompF [ECIAI1_0970] or ompN [ECIAI1_1376] or ompC [ECIAI1_2299].
- Shikimate [extracellular space] ⇌ Shikimate [periplasm]. Shikimate transport via diffusion (extracellular to periplasm), encoded by phoE [ECIAI1_0280] or ompF [ECIAI1_0970] or ompN [ECIAI1_1376] or ompC [ECIAI1_2299].
- Selenite [extracellular space] ⇌ Selenite [periplasm]. Selenite transport via diffusion (extracellular to periplasm), encoded by ompN [ECIAI1_1376] or ompF [ECIAI1_0970] or ompC [ECIAI1_2299] or phoE [ECIAI1_0280].
- Spermidine [extracellular space] ⇌ Spermidine [periplasm]. Spermidine transport via diffusion (extracellular to periplasm), encoded by phoE [ECIAI1_0280] or ompF [ECIAI1_0970] or ompN [ECIAI1_1376] or ompC [ECIAI1_2299].
- L-Threonine [extracellular space] ⇌ L-Threonine [periplasm]. L-threonine transport via diffusion (extracellular to periplasm), encoded by phoE [ECIAI1_0280] or ompF [ECIAI1_0970] or ompN [ECIAI1_1376] or ompC [ECIAI1_2299].
- Thymine C5H6N2O2 [extracellular space] ⇌ Thymine C5H6N2O2 [periplasm]. Thymine transport via diffusion (extracellular to periplasm), encoded by ompF [ECIAI1_0970] or ompN [ECIAI1_1376] or ompC [ECIAI1_2299] or phoE [ECIAI1_0280].
- Succinate [extracellular space] ⇌ Succinate [periplasm]. Succinate transport via diffusion (extracellular to periplasm), encoded by phoE [ECIAI1_0280] or ompF [ECIAI1_0970] or ompN [ECIAI1_1376] or ompC [ECIAI1_2299].
- Trimethylamine N-oxide [extracellular space] ⇌ Trimethylamine N-oxide [periplasm]. Trimethylamine N-oxide transport via diffusion (extracellular to periplasm), encoded by phoE [ECIAI1_0280] or ompF [ECIAI1_0970] or ompN [ECIAI1_1376] or ompC [ECIAI1_2299].
- Trimethylamine [extracellular space] ⇌ Trimethylamine [periplasm]. Trimethylamine transport via diffusion (extracellular to periplasm), encoded by phoE [ECIAI1_0280] or ompF [ECIAI1_0970] or ompN [ECIAI1_1376] or ompC [ECIAI1_2299].
- Sucrose C12H22O11 [extracellular space] ⇌ Sucrose C12H22O11 [periplasm]. Sucrose transport transport via diffusion (extracellular to periplasm), encoded by phoE [ECIAI1_0280] or ompF [ECIAI1_0970] or ompN [ECIAI1_1376] or ompC [ECIAI1_2299].
- Sucrose C12H22O11 [periplasm] → Sucrose C12H22O11 [cytosol]. Sucrose transport via permease, encoded by cscB [ECIAI1_2426].
- Sulfoacetate [extracellular space] ⇌ Sulfoacetate [periplasm]. Sulfoaceate transport via diffusion (extracellular to periplasm), encoded by ompN [ECIAI1_1376] or ompC [ECIAI1_2299] or phoE [ECIAI1_0280] or ompF [ECIAI1_0970].
- Trehalose [extracellular space] ⇌ Trehalose [periplasm]. Trehalose transport via diffusion (extracellular to periplasm), encoded by phoE [ECIAI1_0280] or ompF [ECIAI1_0970] or ompN [ECIAI1_1376] or ompC [ECIAI1_2299].
- L-Tryptophan [extracellular space] ⇌ L-Tryptophan [periplasm]. L-tryptophan transport via diffusion (extracellular to periplasm), encoded by phoE [ECIAI1_0280] or ompF [ECIAI1_0970] or ompN [ECIAI1_1376] or ompC [ECIAI1_2299].
- D-tartrate [extracellular space] ⇌ D-tartrate [periplasm]. D-tartrate transport via diffusion (extracellular to periplasm), encoded by ompN [ECIAI1_1376] or ompC [ECIAI1_2299] or phoE [ECIAI1_0280] or ompF [ECIAI1_0970].
- L-tartrate [extracellular space] ⇌ L-tartrate [periplasm]. Tartrate transport via diffusion (extracellular to periplasm), encoded by phoE [ECIAI1_0280] or ompF [ECIAI1_0970] or ompN [ECIAI1_1376] or ompC [ECIAI1_2299].
- Thiosulfate [extracellular space] ⇌ Thiosulfate [periplasm]. Thiosulfate transport via diffusion (extracellular to periplasm), encoded by phoE [ECIAI1_0280] or ompF [ECIAI1_0970] or ompN [ECIAI1_1376] or ompC [ECIAI1_2299].
- Tetracycline [extracellular space] ⇌ Tetracycline [periplasm]. Tetracycline transport via diffusion (extracellular to periplasm), encoded by ompN [ECIAI1_1376] or ompC [ECIAI1_2299] or ompF [ECIAI1_0970] or phoE [ECIAI1_0280].
- Taurine C2H7NO3S [extracellular space] ⇌ Taurine C2H7NO3S [periplasm]. Taurine transport via diffusion (extracellular to periplasm), encoded by phoE [ECIAI1_0280] or ompF [ECIAI1_0970] or ompN [ECIAI1_1376] or ompC [ECIAI1_2299].
- Thiocyanate [extracellular space] ⇌ Thiocyanate [periplasm]. Thiocyanate transport via diffusion (extracellular to periplasm), encoded by phoE [ECIAI1_0280] or ompF [ECIAI1_0970] or ompN [ECIAI1_1376] or ompC [ECIAI1_2299].
- Tungstate [extracellular space] ⇌ Tungstate [periplasm]. Tungstate transport via diffusion (extracellular to periplasm), encoded by ompC [ECIAI1_2299] or ompN [ECIAI1_1376] or phoE [ECIAI1_0280] or ompF [ECIAI1_0970].
- Tyramine [extracellular space] ⇌ Tyramine [periplasm]. Tyramine transport via diffusion (extracellular to periplasm), encoded by phoE [ECIAI1_0280] or ompF [ECIAI1_0970] or ompN [ECIAI1_1376] or ompC [ECIAI1_2299].
- Phosphotyrosine [extracellular space] ⇌ Phosphotyrosine [periplasm]. Phopho-L-tyrosine transport via diffusion (extracellular to periplasm), encoded by ompC [ECIAI1_2299] or phoE [ECIAI1_0280] or ompF [ECIAI1_0970] or ompN [ECIAI1_1376].
- L-Tyrosine [extracellular space] ⇌ L-Tyrosine [periplasm]. L-tyrosine transport via diffusion (extracellular to periplasm), encoded by phoE [ECIAI1_0280] or ompF [ECIAI1_0970] or ompN [ECIAI1_1376] or ompC [ECIAI1_2299].
- Thymidine C10H14N2O5 [extracellular space] ⇌ Thymidine C10H14N2O5 [periplasm]. Thymidine transport via diffusion (extracellular to periplasm), encoded by phoE [ECIAI1_0280] or ompF [ECIAI1_0970] or ompN [ECIAI1_1376] or ompC [ECIAI1_2299].
- Thiamin [extracellular space] ⇌ Thiamin [periplasm]. Thiamine transport via diffusion (extracellular to periplasm), encoded by phoE [ECIAI1_0280] or ompF [ECIAI1_0970] or ompN [ECIAI1_1376] or ompC [ECIAI1_2299].
- UDP-N-acetyl-D-glucosamine [extracellular space] ⇌ UDP-N-acetyl-D-glucosamine [periplasm]. UDP-N-acetyl-D-glucosamine transport via diffusion (extracellular to periplasm), encoded by phoE [ECIAI1_0280] or ompF [ECIAI1_0970] or ompN [ECIAI1_1376] or ompC [ECIAI1_2299].
- L-Threonine O-3-phosphate [extracellular space] ⇌ L-Threonine O-3-phosphate [periplasm]. Phospho-L-threonine transport via diffusion (extracellular to periplasm), encoded by phoE [ECIAI1_0280] or ompF [ECIAI1_0970] or ompN [ECIAI1_1376] or ompC [ECIAI1_2299].
- UDPglucose [extracellular space] ⇌ UDPglucose [periplasm]. UDPglucose transport via diffusion (extracellular to periplasm), encoded by phoE [ECIAI1_0280] or ompF [ECIAI1_0970] or ompN [ECIAI1_1376] or ompC [ECIAI1_2299].
- UDP-N-acetyl-D-galactosamine [extracellular space] ⇌ UDP-N-acetyl-D-galactosamine [periplasm]. UDP-N-acetyl-D-galactosamine transport via diffusion (extracellular to periplasm), encoded by phoE [ECIAI1_0280] or ompF [ECIAI1_0970] or ompN [ECIAI1_1376] or ompC [ECIAI1_2299].
- UDPgalactose [extracellular space] ⇌ UDPgalactose [periplasm]. UDPgalactose transport via diffusion (extracellular to periplasm), encoded by phoE [ECIAI1_0280] or ompF [ECIAI1_0970] or ompN [ECIAI1_1376] or ompC [ECIAI1_2299].
- UDP-D-glucuronate [extracellular space] ⇌ UDP-D-glucuronate [periplasm]. UDP-D-glucuronate transport via diffusion (extracellular to periplasm), encoded by phoE [ECIAI1_0280] or ompF [ECIAI1_0970] or ompN [ECIAI1_1376] or ompC [ECIAI1_2299].
- UMP C9H11N2O9P [extracellular space] ⇌ UMP C9H11N2O9P [periplasm]. UMP transport via diffusion (extracellular to periplasm), encoded by ompF [ECIAI1_0970] or ompN [ECIAI1_1376] or ompC [ECIAI1_2299] or phoE [ECIAI1_0280].
- Uracil [extracellular space] ⇌ Uracil [periplasm]. Uracil transport via diffusion (extracellular to periplasm), encoded by phoE [ECIAI1_0280] or ompF [ECIAI1_0970] or ompN [ECIAI1_1376] or ompC [ECIAI1_2299].
- Urea CH4N2O [extracellular space] ⇌ Urea CH4N2O [periplasm]. Urea transport via diffusion (extracellular to periplasm), encoded by phoE [ECIAI1_0280] or ompF [ECIAI1_0970] or ompN [ECIAI1_1376] or ompC [ECIAI1_2299].
- Salmochelin-SX [extracellular space] ⇌ Salmochelin-SX [periplasm]. Salmochelin SX via diffusion extracellular to periplasm, encoded by phoE [ECIAI1_0280] or ompN [ECIAI1_1376] or ompC [ECIAI1_2299].
- L-Valine [extracellular space] ⇌ L-Valine [periplasm]. L-valine transport via diffusion (extracellular to periplasm), encoded by phoE [ECIAI1_0280] or ompF [ECIAI1_0970] or ompN [ECIAI1_1376] or ompC [ECIAI1_2299].
- Xanthine [extracellular space] ⇌ Xanthine [periplasm]. Xanthine transport via diffusion (extracellular to periplasm), encoded by phoE [ECIAI1_0280] or ompF [ECIAI1_0970] or ompN [ECIAI1_1376] or ompC [ECIAI1_2299].
- Xanthosine 5'-phosphate [extracellular space] ⇌ Xanthosine 5'-phosphate [periplasm]. XMP transport via diffusion (extracellular to periplasm), encoded by phoE [ECIAI1_0280] or ompF [ECIAI1_0970] or ompN [ECIAI1_1376] or ompC [ECIAI1_2299].
- Xanthosine [extracellular space] ⇌ Xanthosine [periplasm]. Xanthosine transport via diffusion (extracellular to periplasm), encoded by phoE [ECIAI1_0280] or ompF [ECIAI1_0970] or ompN [ECIAI1_1376] or ompC [ECIAI1_2299].
- Isocitrate [extracellular space] ⇌ Isocitrate [periplasm]. Citrate transport via diffusion extracellular to periplasm, encoded by phoE [ECIAI1_0280] or ompN [ECIAI1_1376] or ompC [ECIAI1_2299].
- L-Xylulose [extracellular space] ⇌ L-Xylulose [periplasm]. L-xylulose transport via diffusion (extracellular to periplasm), encoded by phoE [ECIAI1_0280] or ompF [ECIAI1_0970] or ompN [ECIAI1_1376] or ompC [ECIAI1_2299].
- D-Xylose [extracellular space] ⇌ D-Xylose [periplasm]. D-xylose transport via diffusion (extracellular to periplasm), encoded by phoE [ECIAI1_0280] or ompF [ECIAI1_0970] or ompN [ECIAI1_1376] or ompC [ECIAI1_2299].
- Zinc [extracellular space] ⇌ Zinc [periplasm]. Zinc (Zn+2) transport via diffusion (extracellular to periplasm), encoded by phoE [ECIAI1_0280] or ompF [ECIAI1_0970] or ompN [ECIAI1_1376] or ompC [ECIAI1_2299].
- L Cystine C6H12N2O4S2 [extracellular space] ⇌ L Cystine C6H12N2O4S2 [periplasm]. L cystine transport via diffusion extracellular to periplasm, encoded by phoE [ECIAI1_0280] or ompN [ECIAI1_1376] or ompC [ECIAI1_2299].
- Deoxyribose C5H10O4 [extracellular space] ⇌ Deoxyribose C5H10O4 [periplasm]. Deoxyribose transport via diffusion extracellular to periplasm, encoded by phoE [ECIAI1_0280] or ompN [ECIAI1_1376] or ompC [ECIAI1_2299].
- 3-Phospho-D-glycerate [extracellular space] ⇌ 3-Phospho-D-glycerate [periplasm]. 3 Phospho D glycerate transport via diffusion extracellular to periplasm, encoded by phoE [ECIAI1_0280] or ompN [ECIAI1_1376] or ompC [ECIAI1_2299].
- Oxaloacetate [extracellular space] ⇌ Oxaloacetate [periplasm]. Oxaloacetate transport via diffusion extracellular to periplasm (EC 5.3.2.2), encoded by ompN [ECIAI1_1376] or phoE [ECIAI1_0280] or ompC [ECIAI1_2299].
- Aminoimidazole-riboside [extracellular space] ⇌ Aminoimidazole-riboside [periplasm]. Aminoimidazole riboside transport via diffusion extracellular to periplasm, encoded by phoE [ECIAI1_0280] or ompN [ECIAI1_1376] or ompC [ECIAI1_2299].
- Tetrathionate [extracellular space] ⇌ Tetrathionate [periplasm]. Tetrathionate transport via diffusion extracellular to periplasm, encoded by phoE [ECIAI1_0280] or ompN [ECIAI1_1376] or ompC [ECIAI1_2299].
- D-Tagatose [extracellular space] ⇌ D-Tagatose [periplasm]. D Tagatose transport via diffusion extracellular to periplasm, encoded by phoE [ECIAI1_0280] or ompN [ECIAI1_1376] or ompC [ECIAI1_2299].
- 2-Aminoethylphosphonate [extracellular space] ⇌ 2-Aminoethylphosphonate [periplasm]. AEP transport via diffusion extracellular to periplasm, encoded by phoE [ECIAI1_0280] or ompN [ECIAI1_1376] or ompC [ECIAI1_2299].
- Cis-Aconitate [extracellular space] ⇌ Cis-Aconitate [periplasm]. Cisaconitat transport via diffusion extracellular to periplasm, encoded by phoE [ECIAI1_0280] or ompN [ECIAI1_1376] or ompC [ECIAI1_2299].
- D-Glycerate 2-phosphate [extracellular space] ⇌ D-Glycerate 2-phosphate [periplasm]. D Glycerate 2 phosphate transport via diffusion extracellular to periplasm, encoded by phoE [ECIAI1_0280] or ompN [ECIAI1_1376] or ompC [ECIAI1_2299].
- Salicin C13H18O7 [extracellular space] ⇌ Salicin C13H18O7 [periplasm]. Salicin transport transport via diffusion extracellular to periplasm, encoded by phoE [ECIAI1_0280] or ompF [ECIAI1_0970] or ompN [ECIAI1_1376] or ompC [ECIAI1_2299].
- Salicin C13H18O7 [periplasm] → Salicin C13H18O7 [cytosol]. Salicin transport via permease, encoded by ECIAI1_1547.
- Formamide [extracellular space] ⇌ Formamide [periplasm]. Formamide transport via diffusion extracellular to periplasm, encoded by phoE [ECIAI1_0280] or ompN [ECIAI1_1376] or ompC [ECIAI1_2299].
- Raffinose C18H32O16 [extracellular space] ⇌ Raffinose C18H32O16 [periplasm]. Raffinose transport transport via diffusion extracellular to periplasm, encoded by phoE [ECIAI1_0280] or ompF [ECIAI1_0970] or ompN [ECIAI1_1376] or ompC [ECIAI1_2299].
- D Arabinose C5H10O5 [extracellular space] ⇌ D Arabinose C5H10O5 [periplasm]. D-arabinose transport via diffusion (extracellular to periplasm), encoded by phoE [ECIAI1_0280] or ompF [ECIAI1_0970] or ompN [ECIAI1_1376] or ompC [ECIAI1_2299].
- Cellobiose [extracellular space] ⇌ Cellobiose [periplasm]. Cellobiose transport transport via diffusion extracellular to periplasm, encoded by phoE [ECIAI1_0280] or ompF [ECIAI1_0970] or ompN [ECIAI1_1376] or ompC [ECIAI1_2299].
- Cellobiose [periplasm] → Cellobiose [cytosol]. Cellobiose transport via permease, encoded by ECIAI1_1547.
- 3 Hydroxyphenylacetic acid C8H8O3 [extracellular space] ⇌ 3 Hydroxyphenylacetic acid C8H8O3 [periplasm]. 3 hydroxyphenylacetic acid transport via diffusion extracellular to periplasm, encoded by phoE [ECIAI1_0280] or ompF [ECIAI1_0970] or ompN [ECIAI1_1376] or ompC [ECIAI1_2299].
- D Galactosamine C6H13NO5 [extracellular space] ⇌ D Galactosamine C6H13NO5 [periplasm]. D Galactosamine transport transport via diffusion extracellular to periplasm, encoded by phoE [ECIAI1_0280] or ompF [ECIAI1_0970] or ompN [ECIAI1_1376] or ompC [ECIAI1_2299].
- L-Phenylalanine [extracellular space] ⇌ L-Phenylalanine [periplasm]. L-phenylalanine transport via diffusion (extracellular to periplasm), encoded by phoE [ECIAI1_0280] or ompF [ECIAI1_0970] or ompN [ECIAI1_1376] or ompC [ECIAI1_2299].
- Phosphate [extracellular space] ⇌ Phosphate [periplasm]. Phosphate transport via diffusion (extracellular to periplasm), encoded by phoE [ECIAI1_0280] or ompF [ECIAI1_0970] or ompN [ECIAI1_1376] or ompC [ECIAI1_2299].

Subsystem: Transport, Outer Membrane Porin